Pathway figure: Significantly, DE genes (identified by KEGG) were involved in the bacterial invasion of epithelial cells signaling pathway during 8-week S
Paper: Streptococcus gordonii Supragingival Bacterium Oral Infection-Induced Periodontitis and Robust miRNA Expression Kinetics. Chairmandurai Aravindraja, et al. Int J Mol Sci. 2024 Jun;25(11). PMC11172800, F3
Possible Homo sapiens genes, matched automatically to the figure's text: ITGB1, SHE, DNM3, CTNNA2, CAV2, CD2AP, CRK, PTK2, ILK, PIK3CD, RHOG, RHO, CDC42, WAS, ARPC5

Caption: Significantly, DE genes (identified by KEGG) were involved in the bacterial invasion of epithelial cells signaling pathway during 8-week S. gordonii infection. Red boxes indicate 25 significantly increased expression based on the miRNA profiles from NanoString analysis. Green boxes indicate no change in gene expression. Many pathogenic bacteria can invade phagocytic and non-phagocytic cells and colonize them intracellularly, then become disseminated to other cells. Invasive bacteria induce their uptake by non-phagocytic host cells (e.g., epithelial cells) using two mechanisms referred to as the zipper model and trigger model. Listeria, Staphylococcus, Streptococcus, and Yersinia are examples of bacteria that can enter using the zipper model. These bacteria express proteins on their surfaces that interact with cellular receptors, initiating signaling cascades that result in close apposition of the cellular membrane around the entering bacteria. Shigella and Salmonella are examples of bacteria entering cells using the trigger model. An arrow indicates a molecular interaction and a line without an arrowhead indicates a molecular interaction resulting in inhibition
